Pathway figure: The pantothenate and coenzyme a biosynthesis pathway
Paper: A text-mining system for extracting metabolic reactions from full-text articles. Jan Czarnecki, et al. BMC Bioinformatics. 2012;13:172-172. PMC3475109, F1
Possible Homo sapiens genes, matched automatically to the figure's text: SLC25A1, WDTC1, RBM14, MFAP1, MATN1

Caption: The pantothenate and coenzyme a biosynthesis pathway. A diagram of the pathway obtained using the BioCyc pathway viewer [].
